WD repeat-containing protein 55
KEGG ortholog K24750
Symbol: WDR55, JIP5

Functional classification
  KEGG Orthology (KO) > Brite Hierarchies > Protein families: signaling and cellular processes > Domain-containing proteins not elsewhere classified
  Domain-containing proteins not elsewhere classified > Other domain-containing proteins > WD40 repeat (WDR) domain-containing proteins

Genes in model organisms
  Homo sapiens (human): WDR55
  Mus musculus (house mouse): Wdr55
  Drosophila melanogaster (fruit fly): CG14722
  Caenorhabditis elegans (nematode): Y44F5A.1
  Saccharomyces cerevisiae (budding yeast): JIP5
  Arabidopsis thaliana (thale cress): WDR55
  Rattus norvegicus (rat): Wdr55
  Danio rerio (zebrafish): wdr55
  Schizosaccharomyces pombe (fission yeast): wdr55
  Oryza sativa japonica (Japanese rice): 4344178

Cross-references
  COG: COG2319

References
  Iwanami N et al. WDR55 is a nucleolar modulator of ribosomal RNA synthesis, cell cycle progression, and teleost organ development. PLoS Genet 4:e1000171 (2008) doi:10.1371/journal.pgen.1000171
  Li Z et al. Rational extension of the ribosome biogenesis pathway using network-guided genetics. PLoS Biol 7:e1000213 (2009) doi:10.1371/journal.pbio.1000213
